Category: CEREBRORETINAL MICROANGIOPATHY WITH CALCIFICATIONS AND CYSTS (disorder)
Organism: Homo sapiens
Source: DisGeNet, disease

Members (2):
1. CTC1, STN1